Pathway: fatty acid beta-oxidation
Organism: Pseudoalteromonas translucida (strain TAC 125)

Class: Lipid metabolism

Member: 3-ketoacyl-CoA thiolase, gene fadA (PSHAa0010), UniProt Q3IJ24, EC 2.3.1.16
  an acyl-CoA + acetyl-CoA = a 3-oxoacyl-CoA + CoA [RHEA:21564]
  Location: Cytoplasm
  Evidence for the pathway: by sequence model
Member: 3-ketoacyl-CoA thiolase, gene fadI (PSHAa0966), UniProt Q3IEE3, EC 2.3.1.16
  an acyl-CoA + acetyl-CoA = a 3-oxoacyl-CoA + CoA [RHEA:21564]
  Location: Cytoplasm
  Evidence for the pathway: by sequence model
